Fatty Acid Degradation in an organism that the file does not name
Subsystem of Published model mus_musculus, a genome-scale metabolic model of an organism that the file does not name. It holds 29 reactions.
The model file names no subsystems; reactions are grouped by the subsystem or pathway that their identifiers have in BiGG, VMH, KEGG or MetaCyc, so a group may be only a fragment of its pathway.

1. Acetyl-CoA:acetyl-CoA C-acetyltransferase (R00238_mt)
   2 Acetyl-CoA_mt <=> CoA_mt + Acetoacetyl-CoA_mt  (mitochondria)

2. Palmitoyl-CoA:L-carnitine O-palmitoyltransferase (R01923_mt)
   Palmitoyl-CoA_mt [mitochondria] <=> CoA_mt [mitochondria] + L-Palmitoylcarnitine_mt [cytosol]

3. (S)-3-Hydroxybutanoyl-CoA:NAD+ oxidoreductase (R01975_mt)
   NAD+_mt [mitochondria] + (S)-3-Hydroxybutanoyl-CoA_mt [mitochondria] <=> NADH_mt [cytosol] + H+_mt [cytosol] + Acetoacetyl-CoA_mt [mitochondria]

4. Aldehyde:NAD+ oxidoreductase (R00631_mt)
   NADH_mt [cytosol] + Fatty acid_mt [mitochondria] => H2O_mt [cytosol] + NAD+_mt [mitochondria] + Aldehyde_mt [mitochondria]

5. (S)-3-Hydroxybutanoyl-CoA hydro-lyase (R03026_mt)
   (S)-3-Hydroxybutanoyl-CoA_mt [mitochondria] <=> H2O_mt [cytosol] + Crotonoyl-CoA_mt [mitochondria]

6. Acetyl-CoA:acetyl-CoA C-acetyltransferase (R00238)
   2 Acetyl-CoA <=> Acetoacetyl-CoA  (cytosol)

7. (S)-3-Hydroxybutanoyl-CoA:NAD+ oxidoreductase (R01975)
   (S)-3-Hydroxybutanoyl-CoA <=> NADH + H+ + Acetoacetyl-CoA  (cytosol)

8. primary_alcohol:NAD+ oxidoreductase (R00623)
   Primary alcohol <=> NADH + Aldehyde + H+  (cytosol)

9. Aldehyde:NAD+ oxidoreductase (R00631)
   NADH + Fatty acid => H2O + Aldehyde  (cytosol)

10. Butanoyl-CoA:oxygen 2-oxidoreductase (R01175_mt)
   FAD_mt + Butanoyl-CoA_mt => Crotonoyl-CoA_mt + FADH2_mt  (mitochondria)

11. Butanoyl-CoA:oxygen 2-oxidoreductase (R01175)
   Butanoyl-CoA => Crotonoyl-CoA + FADH2  (cytosol)

12. (S)-3-Hydroxybutanoyl-CoA hydro-lyase (R03026)
   (S)-3-Hydroxybutanoyl-CoA <=> H2O + Crotonoyl-CoA  (cytosol)

13. Palmitoyl-CoA:oxygen 2-oxidoreductase (R01279_mt)
   FAD_mt + Palmitoyl-CoA_mt => FADH2_mt + trans-Hexadec-2-enoyl-CoA_mt  (mitochondria)

14. Palmitoyl-CoA:oxygen 2-oxidoreductase (R01279)
   Palmitoyl-CoA => FADH2 + trans-Hexadec-2-enoyl-CoA  (cytosol)

15. Fatty acid:oxygen 1-oxidoreductase (R01347)
   NADH + Oxygen + Fatty acid => omega-Hydroxy fatty acid  (cytosol)

16. Fatty acid:oxygen 1-oxidoreductase (R01348)
   NADPH + Oxygen + Fatty acid => omega-Hydroxy fatty acid  (cytosol)

17. Palmitoyl-CoA:L-carnitine O-palmitoyltransferase (R01923)
   Palmitoyl-CoA <=> L-Palmitoylcarnitine  (cytosol)

18. Glutaryl-CoA:(acceptor) 2,3-oxidoreductase (decarboxylating) (R02487_mt)
   FAD_mt [mitochondria] + Glutaryl-CoA_mt [mitochondria] => CO2_mt [cytosol] + Crotonoyl-CoA_mt [mitochondria] + FADH2_mt [mitochondria]

19. Octanoyl-CoA:oxygen 2-oxidoreductase (R03777_mt)
   FAD_mt + Octanoyl-CoA_mt => FADH2_mt + trans-Oct-2-enoyl-CoA_mt  (mitochondria)

20. Octanoyl-CoA:oxygen 2-oxidoreductase (R03777)
   Octanoyl-CoA => FADH2 + trans-Oct-2-enoyl-CoA  (cytosol)

21. Lauroyl-CoA:(acceptor) 2,3-oxidoreductase (R03857_mt)
   FAD_mt + Lauroyl-CoA_mt => FADH2_mt + 2-trans-Dodecenoyl-CoA_mt  (mitochondria)

22. Lauroyl-CoA:(acceptor) 2,3-oxidoreductase (R03857)
   Lauroyl-CoA => FADH2 + 2-trans-Dodecenoyl-CoA  (cytosol)

23. Tetradecanoyl-CoA:(acceptor) 2,3-oxidoreductase (R03990_mt)
   FAD_mt + Tetradecanoyl-CoA_mt => FADH2_mt + trans-Tetradec-2-enoyl-CoA_mt  (mitochondria)

24. Tetradecanoyl-CoA:(acceptor) 2,3-oxidoreductase (R03990)
   Tetradecanoyl-CoA => FADH2 + trans-Tetradec-2-enoyl-CoA  (cytosol)

25. Hexanoyl-CoA:(acceptor) 2,3-oxidoreductase (R04751_mt)
   FAD_mt + Hexanoyl-CoA_mt => FADH2_mt + trans-Hex-2-enoyl-CoA_mt  (mitochondria)

26. Hexanoyl-CoA:(acceptor) 2,3-oxidoreductase (R04751)
   Hexanoyl-CoA => FADH2 + trans-Hex-2-enoyl-CoA  (cytosol)

27. Decanoyl-CoA:(acceptor) 2,3-oxidoreductase (R04754_mt)
   FAD_mt + Decanoyl-CoA_mt => FADH2_mt + trans-Dec-2-enoyl-CoA_mt  (mitochondria)

28. Decanoyl-CoA:(acceptor) 2,3-oxidoreductase (R04754)
   Decanoyl-CoA => FADH2 + trans-Dec-2-enoyl-CoA  (cytosol)

29. cis,cis-3,6-Dodecadienoyl-CoA delta3-cis-delta2-trans-isomerase (R04756)
   cis,cis-3,6-Dodecadienoyl-CoA <=> trans,cis-Lauro-2,6-dienoyl-CoA  (cytosol)